Data on one enzyme class from the literature (BRENDA) (part 2 of 4)
Reaction: proteolytic degradation of proteins
Inhibitors (-) in Homo sapiens: N-[(5-chloro-8-hydroxyquinolin-7-yl)(4-methoxyphenyl)methyl]-2-phenoxyacetamide [Gilbert 2008]; N-[(5-chloro-8-hydroxyquinolin-7-yl)(4-methoxyphenyl)methyl]-2-[3-(dimethylamino)phenoxy]acetamide [Gilbert 2008]; N-[(5-chloro-8-hydroxyquinolin-7-yl)(4-methylphenyl)methyl]-2-phenoxyacetamide [Gilbert 2008]; N-[(5-chloro-8-hydroxyquinolin-7-yl)(4-methylphenyl)methyl]-N2-(4-chloro-3-methylphenyl)glycinamide [Gilbert 2008]; N-[(5-chloro-8-hydroxyquinolin-7-yl)(4-methylphenyl)methyl]-N2-(4-cyanophenyl)glycinamide [Gilbert 2008]; N-[(5-chloro-8-hydroxyquinolin-7-yl)(4-methylphenyl)methyl]-N2-methyl-N2-phenylglycinamide [Gilbert 2008]; N-[(5-chloro-8-hydroxyquinolin-7-yl)(4-methylphenyl)methyl]-N2-[3-(dimethylamino)phenyl]glycinamide [Gilbert 2008]; N-[(5-chloro-8-hydroxyquinolin-7-yl)(4-nitrophenyl)methyl]-2-phenoxyacetamide [Gilbert 2008]; N-[(5-chloro-8-hydroxyquinolin-7-yl)(phenyl)methyl]-2-(4-chlorophenoxy)acetamide [Gilbert 2008]; N-[(5-chloro-8-hydroxyquinolin-7-yl)(phenyl)methyl]-2-(4-methylphenoxy)acetamide [Gilbert 2008]; N-[(5-chloro-8-hydroxyquinolin-7-yl)(phenyl)methyl]-2-phenoxyacetamide [Gilbert 2008]; N-[(5-chloro-8-hydroxyquinolin-7-yl)[2-(trifluoromethyl)phenyl]methyl]-2-phenoxyacetamide [Gilbert 2008]; N-[(5-fluoro-8-hydroxyquinolin-7-yl)(phenyl)methyl]-2-phenoxyacetamide [Gilbert 2008]; N-[(8-hydroxy-5-methylquinolin-7-yl)(3-nitrophenyl)methyl]-2-phenoxyacetamide [Gilbert 2008]; N-[(8-hydroxy-5-nitroquinolin-7-yl)(phenyl)methyl]-2-phenoxyacetamide [Gilbert 2008]; N-[(8-hydroxyquinolin-7-yl)(phenyl)methyl]-2-phenoxyacetamide [Gilbert 2008]; N2-(4-acetylphenyl)-N-[(5-chloro-8-hydroxyquinolin-7-yl)(3-nitrophenyl)methyl]glycinamide [Gilbert 2008]; N2-(4-acetylphenyl)-N-[(5-chloro-8-hydroxyquinolin-7-yl)(4-methylphenyl)methyl]glycinamide [Gilbert 2008]; N2-benzyl-N-[(5-chloro-8-hydroxyquinolin-7-yl)(2-chlorophenyl)methyl]-N2-methylglycinamide [Gilbert 2008]; N2-benzyl-N-[(5-chloro-8-hydroxyquinolin-7-yl)(2-chlorophenyl)methyl]glycinamide [Gilbert 2008]; N2-benzyl-N-[(5-chloro-8-hydroxyquinolin-7-yl)(3-fluorophenyl)methyl]-N2-methylglycinamide [Gilbert 2008]; N2-benzyl-N-[(5-chloro-8-hydroxyquinolin-7-yl)(3-fluorophenyl)methyl]glycinamide [Gilbert 2008]; N2-benzyl-N-[(5-chloro-8-hydroxyquinolin-7-yl)(3-nitrophenyl)methyl]-N2-methylglycinamide [Gilbert 2008]; N2-benzyl-N-[(5-chloro-8-hydroxyquinolin-7-yl)(4-methylphenyl)methyl]-N2-methylglycinamide [Gilbert 2008]; N2-benzyl-N-[(5-chloro-8-hydroxyquinolin-7-yl)(4-methylphenyl)methyl]glycinamide [Gilbert 2008]
Inhibitors (-) in Homo sapiens: N2-[4-(acetylamino)phenyl]-N-[(5-chloro-8-hydroxyquinolin-7-yl)(3-nitrophenyl)methyl]glycinamide [Gilbert 2008]; (1R,2S)-1-([(4'-chlorobiphenyl-4-yl)sulfonyl][2-[4-(methoxycarbonyl)-1H-imidazol-1-yl]ethyl]amino)-2-phenylcyclopropanecarboxylic acid [Shiozaki 2009a]; (1R,2S)-1-([(4'-chlorobiphenyl-4-yl)sulfonyl][2-[5-(methoxycarbonyl)-1H-imidazol-1-yl]ethyl]amino)-2-phenylcyclopropanecarboxylic acid [Shiozaki 2009a]; (1R,2S)-1-([[4'-(acetylamino)biphenyl-4-yl]sulfonyl][2-(2-oxopyrrolidin-1-yl)ethyl]amino)-2-phenylcyclopropanecarboxylic acid [Shiozaki 2009a]; (1R,2S)-1-([[4'-(dimethylamino)biphenyl-4-yl]sulfonyl][2-(2-oxopyrrolidin-1-yl)ethyl]amino)-2-phenylcyclopropanecarboxylic acid [Shiozaki 2009a]; (1R,2S)-1-([[4-(4-chlorophenyl)-3,6-dihydropyridin-1(2H)-yl]sulfonyl][2-(2-oxopyrrolidin-1-yl)ethyl]amino)-2-phenylcyclopropanecarboxylic acid [Shiozaki 2009a]; (1R,2S)-1-([[6-(4-chlorophenyl)pyridin-3-yl]sulfonyl][2-(2-oxopyrrolidin-1-yl)ethyl]amino)-2-phenylcyclopropanecarboxylic acid [Shiozaki 2009a]; (1R,2S)-1-[[(4'-chlorobiphenyl-4-yl)sulfonyl](2-pyridin-2-ylethyl)amino]-2-phenylcyclopropanecarboxylic acid [Shiozaki 2009a]; (1R,2S)-1-[[(4'-chlorobiphenyl-4-yl)sulfonyl](2-pyridin-3-ylethyl)amino]-2-phenylcyclopropanecarboxylate [Shiozaki 2009a]; (1R,2S)-1-[[(4'-chlorobiphenyl-4-yl)sulfonyl](2-pyridin-4-ylethyl)amino]-2-phenylcyclopropanecarboxylic acid [Shiozaki 2009a]; (1R,2S)-1-[[(4'-chlorobiphenyl-4-yl)sulfonyl][2-(1H-1,2,3-triazol-1-yl)ethyl]amino]-2-phenylcyclopropanecarboxylate [Shiozaki 2009a]; (1R,2S)-1-[[(4'-chlorobiphenyl-4-yl)sulfonyl][2-(1H-1,2,4-triazol-1-yl)ethyl]amino]-2-phenylcyclopropanecarboxylic acid [Shiozaki 2009a]; (1R,2S)-1-[[(4'-chlorobiphenyl-4-yl)sulfonyl][2-(1H-imidazol-1-yl)ethyl]amino]-2-phenylcyclopropanecarboxylic acid [Shiozaki 2009a]; (1R,2S)-1-[[(4'-chlorobiphenyl-4-yl)sulfonyl][2-(1H-tetrazol-1-yl)ethyl]amino]-2-phenylcyclopropanecarboxylic acid [Shiozaki 2009a]; (1R,2S)-1-[[(4'-chlorobiphenyl-4-yl)sulfonyl][2-(2,5-dioxopyrrolidin-1-yl)ethyl]amino]-2-phenylcyclopropanecarboxylic acid [Shiozaki 2009a]; (1R,2S)-1-[[(4'-chlorobiphenyl-4-yl)sulfonyl][2-(2-oxo-1,3-oxazinan-3-yl)ethyl]amino]-2-phenylcyclopropanecarboxylate [Shiozaki 2009a]; (1R,2S)-1-[[(4'-chlorobiphenyl-4-yl)sulfonyl][2-(2-oxo-1,3-oxazolidin-3-yl)ethyl]amino]-2-phenylcyclopropanecarboxylic acid [Shiozaki 2009a]; (1R,2S)-1-[[(4'-chlorobiphenyl-4-yl)sulfonyl][2-(2-oxopiperidin-1-yl)ethyl]amino]-2-phenylcyclopropanecarboxylic acid [Shiozaki 2009a]
Inhibitors (-) in Homo sapiens: (1R,2S)-1-[[(4'-chlorobiphenyl-4-yl)sulfonyl][2-(2-oxopyrrolidin-1-yl)ethyl]amino]-2-phenylcyclopropanecarboxylic acid [Shiozaki 2009a]; (1R,2S)-1-[[(4'-chlorobiphenyl-4-yl)sulfonyl][2-(2H-1,2,3-triazol-2-yl)ethyl]amino]-2-phenylcyclopropanecarboxylate [Shiozaki 2009a]; (1R,2S)-1-[[(4'-chlorobiphenyl-4-yl)sulfonyl][2-(3-methoxy-2-oxopyridin-1(2H)-yl)ethyl]amino]-2-phenylcyclopropanecarboxylate [Shiozaki 2009a]; (1R,2S)-1-[[(4'-chlorobiphenyl-4-yl)sulfonyl][2-(4H-1,2,4-triazol-4-yl)ethyl]amino]-2-phenylcyclopropanecarboxylic acid [Shiozaki 2009a]; (1R,2S)-1-[[(4'-chlorobiphenyl-4-yl)sulfonyl][2-(7H-purin-7-yl)ethyl]amino]-2-phenylcyclopropanecarboxylic acid [Shiozaki 2009a]; (1R,2S)-1-[[(4'-chlorobiphenyl-4-yl)sulfonyl][2-(9H-purin-9-yl)ethyl]amino]-2-phenylcyclopropanecarboxylic acid [Shiozaki 2009a]; N-benzyl-N-[(4'-chlorobiphenyl-4-yl)sulfonyl]-D-phenylalanine (30% inhibition at 0.01 mM) [Shiozaki 2009a]; N-[(4'-chlorobiphenyl-4-yl)sulfonyl]-D-phenylalanine [Shiozaki 2009a]; N-[(4'-chlorobiphenyl-4-yl)sulfonyl]-N-(cyclohexylmethyl)-D-phenylalanine (22% inhibition at 0.01 mM) [Shiozaki 2009a]; N-[(4'-chlorobiphenyl-4-yl)sulfonyl]-N-(cyclopropylmethyl)-D-phenylalanine (46% inhibition at 0.01 mM) [Shiozaki 2009a]; N-[(4'-chlorobiphenyl-4-yl)sulfonyl]-N-methyl-D-phenylalanine [Shiozaki 2009a]; substrate specificity of ADAMTS-5 against recombinant aggrecan, aggrecan mutants S377Q and S377T lead to aggrecan cleavage inhibition [Miwa 2009]; calcium pentosan polysulfate (chemically sulfated xylopyranose from beechwood. Multifaceted exosite inhibitor, protects cartilage against aggrecan degradation. Inhibitor interacts with the noncatalytic spacer domain of isoform ADAMTS-4 and the cysteine-rich domain of ADAMTS-5, blocking activity against their natural substrate aggrecan with inhibitory concentration 50 values of 10-40 nM but only weakly inhibiting hydrolysis of a nonglycosylated recombinant protein substrate. calcium pentosan polysulfate increases cartilage levels of tissue inhibitor of metalloproteinases TIMP-3, an endogenous inhibitor of ADAMTS-4 and -5) [Troeberg 2008]; lower expression level in majority of primary tumors [Demircan 2009]; N-terminal inhibitory domain of tissue inhibitor of metalloproteinases 3 (N-terminal mutants of N-TIMP-3 (tissue inhibitor of metalloproteinases 3) that have lost their matrix metalloproteinaseP-inhibitory activities (N-TIMP-3(T2G) and [-1A]N-TIMP-3), retain their ability to inhibit ADAMTS-4 and ADAMTS-5. The [-2A]N-TIMP-3 mutant also retains strong affinity with ADAMTS-5, but has a lower affinity for ADAMTS-4 and ADAM17) [Lim 2010]
Inhibitors (-) in Homo sapiens: (1R,2R,3S)-1-([[5-(4-chloro-1H-pyrazol-1-yl)thiophen-2-yl]sulfonyl]amino)-2,3-dimethylcyclopropanecarboxylate [Shiozaki 2009b]; (1R,2S)-1-([(4'-chlorobiphenyl-4-yl)sulfonyl][2-[4-(methoxycarbonyl)-1H-imidazol-1-yl]ethyl]amino)-2-phenylcyclopropanecarboxylate [Shiozaki 2009b]; (1R,2S)-1-[[(4'-chlorobiphenyl-4-yl)sulfonyl]amino]-2-phenylcyclopropanecarboxylate [Shiozaki 2009b]; (1S)-1-([[5-(4-chloro-1H-pyrazol-1-yl)thiophen-2-yl]sulfonyl]amino)-2,2-dimethylcyclopropanecarboxylate (0.001 mM, 19.6% inhibition) [Shiozaki 2009b]; (1S,2R)-1-([(4'-chlorobiphenyl-4-yl)sulfonyl][2-[4-(methoxycarbonyl)-1H-imidazol-1-yl]ethyl]amino)-2-phenylcyclopropanecarboxylate (0.0003 mM, 18% inhibition) [Shiozaki 2009b]; (1S,2R)-1-([[5-(2-chlorophenyl)thiophen-2-yl]sulfonyl]amino)-2-phenylcyclopropanecarboxylate (0.001 mM, 48% inhibition) [Shiozaki 2009b]; (1S,2R)-1-([[5-(3-chlorophenyl)thiophen-2-yl]sulfonyl]amino)-2-phenylcyclopropanecarboxylate [Shiozaki 2009b]; (1S,2R)-1-([[5-(4-chloro-1H-pyrazol-1-yl)thiophen-2-yl]sulfonyl]amino)-2-(propan-2-yl)cyclopropanecarboxylate [Shiozaki 2009b]; (1S,2R)-1-([[5-(4-chloro-1H-pyrazol-1-yl)thiophen-2-yl]sulfonyl]amino)-2-cyclohexylcyclopropanecarboxylate [Shiozaki 2009b]; (1S,2R)-1-([[5-(4-chloro-1H-pyrazol-1-yl)thiophen-2-yl]sulfonyl]amino)-2-methyl-2-phenylcyclopropanecarboxylate [Shiozaki 2009b]; (1S,2R)-1-([[5-(4-chloro-1H-pyrazol-1-yl)thiophen-2-yl]sulfonyl]amino)-2-phenylcyclopropanecarboxylate [Shiozaki 2009b]; (1S,2R)-1-([[5-(4-chlorophenyl)thiophen-2-yl]sulfonyl]amino)-2-methyl-2-phenylcyclopropanecarboxylate [Shiozaki 2009b]; (1S,2R)-1-([[5-(4-chlorophenyl)thiophen-2-yl]sulfonyl]amino)-2-phenylcyclopropanecarboxylate [Shiozaki 2009b]; (1S,2R)-1-([[5-(5-chloropyridin-2-yl)thiophen-2-yl]sulfonyl]amino)-2-phenylcyclopropanecarboxylate [Shiozaki 2009b]; (1S,2R)-1-[[(4'-chlorobiphenyl-4-yl)sulfonyl]amino]-2-phenylcyclopropanecarboxylate [Shiozaki 2009b]; (1S,2R,3R)-1-([[5-(4-chloro-1H-pyrazol-1-yl)thiophen-2-yl]sulfonyl]amino)-2-methyl-3-phenylcyclopropanecarboxylate [Shiozaki 2009b]; (1S,2R,3R)-1-([[5-(4-chlorophenyl)thiophen-2-yl]sulfonyl]amino)-2-methyl-3-phenylcyclopropanecarboxylate [Shiozaki 2009b]; (1S,2S)-1-([[5-(4-chloro-1H-pyrazol-1-yl)thiophen-2-yl]sulfonyl]amino)-2-methylcyclopropanecarboxylate (0.001 mM, 3.5% inhibition) [Shiozaki 2009b]; (1S,2S)-2-benzyl-1-([[5-(4-chloro-1H-pyrazol-1-yl)thiophen-2-yl]sulfonyl]amino)cyclopropanecarboxylate (0.001 mM, 25% inhibition) [Shiozaki 2009b]; (1S,2S,3R)-1-([[5-(4-chlorophenyl)thiophen-2-yl]sulfonyl]amino)-2-methyl-3-phenylcyclopropanecarboxylate [Shiozaki 2009b]
Inhibitors (-) in Homo sapiens: (2R,5R)-1-([4-[(2,4-dichlorobenzyl)oxy]phenyl]sulfonyl)-N,5-dihydroxy-3,3-dimethylpiperidine-2-carboxamide [Cappelli 2010]; 2-[4-(benzyloxy)phenyl]-2,3-dihydro-1-oxo-1H-pyrrolo[3,4-c]quinoline-4-carboxylate (the inhibitor is unable to discriminate between ADAMTS-5 and ADAMTS-4) [Cappelli 2010]; 2-[4-(benzyloxy)phenyl]-2,3-dihydro-N-hydroxy-1-oxo-1Hpyrrolo[3,4-c]quinoline-4-carboxamide [Cappelli 2010]; 2-[4-(benzyloxy)phenyl]-3-oxoisoindoline-4-carboxylic acid (does not inhibit ADAMTS-4) [Cappelli 2010]; 2-[4-(benzyloxy)phenyl]-N-hydroxy-3-oxoisoindoline-4-carboxamide (does not inhibit ADAMTS-4) [Cappelli 2010]; design of ADAMTS-5 inhibitors [Cappelli 2010]; N2-(biphenyl-4-ylcarbonyl)-N-(2-phenylpropan-2-yl)-L-alpha-glutamine [Cappelli 2010]; (2R)-N4-hydroxy-2-(3-hydroxybenzyl)-N1-[(1S,2R)-2-hydroxy-2,3-dihydro-1H-inden-1-yl]butanediamide [Tortorella 2009]; (3R)-N2-(cyclopropylmethyl)-N1-hydroxy-3-(3-hydroxybenzyl)-N4-[(1S,2R)-2-hydroxy-2,3-dihydro-1H-inden-1-yl]-L-aspartamide [Tortorella 2009]; marimastat [Tortorella 2009, Filomia 2012]; design and development for potent and selective inhibitors of ADAMTS-4 and ADAMTS-5 [Tortorella 2009]; doxycycline (dose-dependently inhibits the activity of rhADAMTS4 in vitro) [Steinmeyer 2010]; minocycline (dose-dependently inhibits the activity of rhADAMTS4 in vitro) [Steinmeyer 2010]; tetracycline (dose-dependently inhibits the activity of rhADAMTS4 in vitro) [Steinmeyer 2010]; N-terminal domain of tissue inhibitor of metalloproteinases-3 (all isoforms of ADAMTS-5 are effectively inhibited. Inhibited more strongly by N-terminal domain of tissue inhibitor of metalloproteinases-3 than by full-length tissue inhibitor of metalloproteinases-3) [Troeberg 2009]; tissue inhibitor of metalloproteinases-3 (all isoforms of ADAMTS-5 are effectively inhibited. Inhibited more strongly by N-terminal domain of tissue inhibitor of metalloproteinases-3 than by full-length tissue inhibitor of metalloproteinases-3) [Troeberg 2009]; (2R)-2-[4-(1,3-benzodioxol-5-yl)benzyl]-N4-hydroxy-N1-[(1S,2R)-2-hydroxy-2,3-dihydro-1H-inden-1-yl]butanediamide (nanomolar inhibitor of both ADAMTS-5) [Shieh 2011]; N-hydroxy-4-(4-(4-(trifluoromethyl)-phenoxy)phenylsulfonyl)-tetrahydro-2H-pyran-4-carboxamide (nanomolar inhibitor of both ADAMTS-5) [Shieh 2011]; 1-benzyl-4-((4-(4-chlorophenoxy) phenyl)-sulfonyl)-N-hydroxypiperidine-4-carboxamide (multi-MMP inhibitor) [Atobe 2013]; 3-[2-[(Z)-(4-oxo-1,3-thiazolidin-2-ylidene)methyl]-4-(pyridin-2-yl)-1,3-thiazol-5-yl]propanoic acid (inhibits the spontaneous aggrecan degradation in IL-1-stimulated bovine cartilage, shows good selectivity over other metalloproteases; inhibits the spontaneous aggrecan degradation in IL-1-stimulated bovine cartilage, shows good selectivity over other metalloproteases) [Atobe 2013]
Inhibitors (-) in Homo sapiens: (E)-2-((1H-benzo[d]imidazol-2-yl)methylene)-5-propylthiazolidin-4-one (potent small-molecule ADAMTS-5 inhibitor with good permeability) [Sogame 2014]; N-[[(4S)-4-(1-methylimidazol-2-yl)-2,5-dioxo-imidazolidin-4-yl]methyl]-5-(trifluoromethyl)benzofuran-2-carboxamide (inhibitor has excellent selectivity over other zinc metalloproteases such as TACE, MMP2, MMP3, MMP13, and MMP14) [Durham 2014]; (2R)-N4-hydroxy-2-(3-hydroxybenzyl)-N1-[(1S,2R)-2-hydroxy-2,3-dihydro-1H-inden-1-yl]butanediamide (the reduced pattern of H-bond interactions is suitable for the flexible environment of ADAMTS4 and ADAMTS5 since it enables the inhibitor to re-optimize its interaction pattern step-by-step, following the loop motion. The conformational flexibility observed for the S1' loop of ADAMTS4 and ADAMTS5 seems to be correlated to the motion of the TS-domain) [Filomia 2012]; (2S,3R)-2-[(cyclopropylmethyl)amino]-N1-hydroxy-N4-[(1S,2R)-2-hydroxy-2,3-dihydro-1H-inden-1-yl]-3-methylbutanediamide (the reduced pattern of H-bond interactions is suitable for the flexible environment of ADAMTS4 and ADAMTS5 since it enables the inhibitor to re-optimize its interaction pattern step-by-step, following the loop motion. The conformational flexibility observed for the S1' loop of ADAMTS4 and ADAMTS5 seems to be correlated to the motion of the TS-domain) [Filomia 2012]
Ki in Homo sapiens: 0.00000066 mM for TIMP-3 (pH 7.5, 37°C) [Kashiwagi 2001]; Ki(app) of N-terminal alanine-extension mutants and of position [-1] mutants of N-terminal inhibitory domain of tissue inhibitor of metalloproteinases 3 [Lim 2010]; 0.00013 mM for N-terminal domain of tissue inhibitor of metalloproteinases-3 (pH 7.5, 37°C, isoenzyme ADAMTS5-1) [Troeberg 2009]; 0.00029 mM for N-terminal domain of tissue inhibitor of metalloproteinases-3 (pH 7.5, 37°C, isoenzyme ADAMTS5-3) [Troeberg 2009]; 0.00035 mM for N-terminal domain of tissue inhibitor of metalloproteinases-3 (pH 7.5, 37°C, isoenzyme ADAMTS5-2) [Troeberg 2009]; 0.0004 mM for N-terminal domain of tissue inhibitor of metalloproteinases-3 (pH 7.5, 37°C, isoenzyme ADAMTS5-4) [Troeberg 2009]; 0.00063 mM for tissue inhibitor of metalloproteinases-3 (pH 7.5, 37°C, isoenzyme ADAMTS5-1) [Troeberg 2009]; 0.00072 mM for tissue inhibitor of metalloproteinases-3 (pH 7.5, 37°C, isoenzyme ADAMTS5-2) [Troeberg 2009]; 0.001 mM for tissue inhibitor of metalloproteinases-3 (pH 7.5, 37°C, isoenzyme ADAMTS5-3) [Troeberg 2009]; 0.00101 mM for N-terminal domain of tissue inhibitor of metalloproteinases-3 (pH 7.5, 37°C, isoenzyme ADAMTS5-5) [Troeberg 2009]; 0.00113 mM for tissue inhibitor of metalloproteinases-3 (pH 7.5, 37°C, isoenzyme ADAMTS5-4) [Troeberg 2009]; 0.00117 mM for tissue inhibitor of metalloproteinases-3 (pH 7.5, 37°C, isoenzyme ADAMTS5-5) [Troeberg 2009]; 0.000017 mM for (2S,3R)-2-[(cyclopropylmethyl)amino]-N1-hydroxy-N4-[(1S,2R)-2-hydroxy-2,3-dihydro-1H-inden-1-yl]-3-methylbutanediamide (or above, pH not specified in the publication, temperature not specified in the publication) [Filomia 2012]; 0.000093 mM for (2R)-N4-hydroxy-2-(3-hydroxybenzyl)-N1-[(1S,2R)-2-hydroxy-2,3-dihydro-1H-inden-1-yl]butanediamide (or above, pH not specified in the publication, temperature not specified in the publication) [Filomia 2012]; 0.000106 mM for marimastat (pH not specified in the publication, temperature not specified in the publication) [Filomia 2012]
IC50 in Homo sapiens: 0.0009 mM for [(5E)-5-[[3,4-bis(benzyloxy)phenyl]methylidene]-4-oxo-2-thioxo-1,3-thiazolidin-3-yl](phenyl)acetic acid [Bursavich 2007]; 0.0011 mM for 2-[(5E)-5-[[3,4-bis(benzyloxy)phenyl]methylidene]-4-oxo-2-thioxo-1,3-thiazolidin-3-yl]-3-methylbutanoic acid [Bursavich 2007]; 0.0013 mM for [(5Z)-5-[[3-(3,4-dichlorophenoxy)phenyl]methylidene]-4-oxo-2-thioxo-1,3-thiazolidin-3-yl](phenyl)acetic acid [Bursavich 2007]; 0.0013 mM for 2-[(5E)-5-[[3,4-bis(benzyloxy)phenyl]methylidene]-4-oxo-2-thioxo-1,3-thiazolidin-3-yl]-3-phenylpropanoic acid [Bursavich 2007]; 0.0014 mM for (5E)-5-[[3,5-bis(benzyloxy)phenyl]methylidene]-2-thioxo-1,3-thiazolidin-4-one [Bursavich 2007]; 0.0016 mM for 2-[(5Z)-5-[[3-(3,4-dichlorophenoxy)phenyl]methylidene]-4-oxo-2-thioxo-1,3-thiazolidin-3-yl]-3-phenylpropanoic acid [Bursavich 2007]; 0.0017 mM for (5E)-5-[[3-(4-tert-butylphenoxy)phenyl]methylidene]-2-thioxo-1,3-thiazolidin-4-one [Bursavich 2007]; 0.0018 mM for (5E)-5-[[3,4-bis(benzyloxy)phenyl]methylidene]-2-thioxo-1,3-thiazolidin-4-one [Bursavich 2007]; 0.0018 mM for 2-[(5Z)-5-[[3-(3,4-dichlorophenoxy)phenyl]methylidene]-4-oxo-2-thioxo-1,3-thiazolidin-3-yl]-3-methylbutanoic acid [Bursavich 2007]; 0.0025 mM for (5E)-5-[[3-(3,5-dichlorophenoxy)phenyl]methylidene]-2-thioxo-1,3-thiazolidin-4-one [Bursavich 2007]; 0.0032 mM for (5E)-5-[[3-(3,4-dichlorophenoxy)phenyl]methylidene]-2-thioxo-1,3-thiazolidin-4-one [Bursavich 2007]; 0.0035 mM for (5E)-5-([4-[(4-chlorobenzyl)oxy]-3-methoxyphenyl]methylidene)-2-thioxo-1,3-thiazolidin-4-one [Bursavich 2007]; 0.0049 mM for (5E)-5-[[3-(4-chlorophenoxy)phenyl]methylidene]-2-thioxo-1,3-thiazolidin-4-one [Bursavich 2007]; 0.0053 mM for (5E)-2-thioxo-5-([3-[3-(trifluoromethyl)phenoxy]phenyl]methylidene)-1,3-thiazolidin-4-one [Bursavich 2007]; 0.0053 mM for 3-[(5E)-5-[[3,4-bis(benzyloxy)phenyl]methylidene]-4-oxo-2-thioxo-1,3-thiazolidin-3-yl]propanoic acid [Bursavich 2007]; 0.0067 mM for [(5E)-5-[[3,4-bis(benzyloxy)phenyl]methylidene]-4-oxo-2-thioxo-1,3-thiazolidin-3-yl]acetic acid [Bursavich 2007]; 0.0068 mM for (5Z)-5-[[3-(4-tert-butylphenoxy)phenyl]methylidene]-2-thioxo-1,3-thiazolidin-4-one [Bursavich 2007]; 0.0092 mM for (5Z)-5-[[3-(3,5-dichlorophenoxy)phenyl]methylidene]-2-thioxo-1,3-thiazolidin-4-one [Bursavich 2007]; 0.01 mM for (5Z)-5-[[3-(3,4-dichlorophenoxy)phenyl]methylidene]-2-thioxo-1,3-thiazolidin-4-one [Bursavich 2007]; 0.0111 mM for [(5Z)-5-[[3-(3,4-dichlorophenoxy)phenyl]methylidene]-4-oxo-2-thioxo-1,3-thiazolidin-3-yl]acetic acid [Bursavich 2007]
IC50 in Homo sapiens: 0.0116 mM for (5E)-5-([3-methoxy-4-[(4-methoxybenzyl)oxy]phenyl]methylidene)-2-thioxo-1,3-thiazolidin-4-one [Bursavich 2007]; 0.0148 mM for (5E)-5-[[3-(4-methylphenoxy)phenyl]methylidene]-2-thioxo-1,3-thiazolidin-4-one [Bursavich 2007]; 0.0162 mM for (5E)-5-[[3-(4-methoxyphenoxy)phenyl]methylidene]-2-thioxo-1,3-thiazolidin-4-one [Bursavich 2007]; 0.0201 mM for (5E)-5-[[3-(benzyloxy)phenyl]methylidene]-2-thioxo-1,3-thiazolidin-4-one [Bursavich 2007]; 0.022 mM for (5E)-5-[[3-(4-chlorophenoxy)phenyl]methylidene]-2-thioxo-1,3-thiazolidin-4-one (IC50 above 0.022 mM) [Bursavich 2007]; 0.022 mM for (5E)-5-[(3-phenoxyphenyl)methylidene]-2-thioxo-1,3-thiazolidin-4-one (IC50 above 0.022 mM) [Bursavich 2007]; 0.022 mM for (5E)-5-[[4-(benzyloxy)-3-methoxyphenyl]methylidene]-2-thioxo-1,3-thiazolidin-4-one (IC50 above 0.022 mM) [Bursavich 2007]; 0.022 mM for (5Z)-5-[[3-(4-chlorophenoxy)phenyl]methylidene]-1-methyl-2-thioxoimidazolidin-4-one (IC50 above 0.022 mM) [Bursavich 2007]; 0.067 mM for (5E)-3-benzyl-5-[[3,4-bis(benzyloxy)phenyl]methylidene]-2-thioxo-1,3-thiazolidin-4-one (IC50 above 0.067 mM) [Bursavich 2007]; 0.067 mM for (5E)-5-[[3,4-bis(benzyloxy)phenyl]methylidene]-3-(2-phenylethyl)-2-thioxo-1,3-thiazolidin-4-one (IC50 above 0.067 mM) [Bursavich 2007]; 0.067 mM for (5E)-5-[[3,4-bis(benzyloxy)phenyl]methylidene]-3-ethyl-2-thioxo-1,3-thiazolidin-4-one (IC50 above 0.067 mM) [Bursavich 2007]; 0.067 mM for (5E)-5-[[3,4-bis(benzyloxy)phenyl]methylidene]-3-methyl-2-thioxo-1,3-thiazolidin-4-one (IC50 above 0.067 mM) [Bursavich 2007]; 0.067 mM for (5E)-5-[[3,4-bis(benzyloxy)phenyl]methylidene]-3-phenyl-2-thioxo-1,3-thiazolidin-4-one (IC50 above 0.067 mM) [Bursavich 2007]; 0.067 mM for (5Z)-5-[[3-(3,5-dichlorophenoxy)phenyl]methylidene]-2-thioxoimidazolidin-4-one (IC50 above 0.067 mM) [Bursavich 2007]; 0.067 mM for (5Z)-5-[[3-(4-chlorophenoxy)phenyl]methylidene]-2-thioxoimidazolidin-4-one (IC50 above 0.067 mM) [Bursavich 2007]; 0.067 mM for (5Z)-5-[[3-(4-tert-butylphenoxy)phenyl]methylidene]-2-thioxoimidazolidin-4-one (IC50 above 0.067 mM) [Bursavich 2007]; 0.0011 mM for 5-([5-[(4-chlorobenzyl)sulfanyl]-1-methyl-3-(2,2,2-trifluoroethyl)-1H-pyrazol-4-yl]methyl)-2-thioxo-1,3-thiazolidin-4-one [Gilbert 2007]; 0.0021 mM for 5-([5-[4-(4-chlorophenyl)piperazin-1-yl]-1-phenyl-3-(2,2,2-trifluoroethyl)-1H-pyrazol-4-yl]methyl)-2-thioxo-1,3-thiazolidin-4-one [Gilbert 2007]; 0.0022 mM for 5-([5-[(4-tert-butylbenzyl)sulfanyl]-1-methyl-3-(2,2,2-trifluoroethyl)-1H-pyrazol-4-yl]methyl)-2-thioxo-1,3-thiazolidin-4-one [Gilbert 2007]
IC50 in Homo sapiens: 0.0025 mM for 5-([5-[(4-chlorobenzyl)sulfanyl]-1-phenyl-3-(2,2,2-trifluoroethyl)-1H-pyrazol-4-yl]methyl)-2-thioxo-1,3-thiazolidin-4-one [Gilbert 2007]; 0.0037 mM for 5-([1,3-diphenyl-5-[(thiophen-2-ylmethyl)sulfanyl]-1H-pyrazol-4-yl]methyl)-2-thioxo-1,3-thiazolidin-4-one [Gilbert 2007]; 0.0042 mM for 5-([5-[2-(4-chlorophenyl)ethoxy]-1-phenyl-3-(trifluoromethyl)-1H-pyrazol-4-yl]methyl)-2-thioxo-1,3-thiazolidin-4-one [Gilbert 2007]; 0.0042 mM for 5-[(4-chlorobenzyl)sulfanyl]-4-[(4-oxo-2-thioxo-1,3-thiazolidin-5-yl)methyl]-3-(2,2,2-trifluoroethyl)-1H-pyrazole-1-carbonitrile [Gilbert 2007]; 0.0046 mM for 5-[(furan-2-ylmethyl)sulfanyl]-4-[(4-oxo-2-thioxo-1,3-thiazolidin-5-yl)methyl]-3-phenyl-1H-pyrazole-1-carbonitrile [Gilbert 2007]; 0.0046 mM for 5-[[5-(4-methylpiperazin-1-yl)-1,3-diphenyl-1H-pyrazol-4-yl]methyl]-2-thioxo-1,3-thiazolidin-4-one [Gilbert 2007]; 0.0067 mM for 5-([5-[(furan-2-ylmethyl)sulfanyl]-1,3-diphenyl-1H-pyrazol-4-yl]methyl)-2-thioxo-1,3-thiazolidin-4-one [Gilbert 2007]; 0.0071 mM for 5-([5-[2-(4-fluorophenyl)ethoxy]-1-phenyl-3-(trifluoromethyl)-1H-pyrazol-4-yl]methyl)-2-thioxo-1,3-thiazolidin-4-one [Gilbert 2007]; 0.008 mM for 4-[(4-oxo-2-thioxo-1,3-thiazolidin-5-yl)methyl]-3-phenyl-5-(2-pyrimidin-1(6H)-ylpiperazin-1-yl)-1H-pyrazole-1-carbonitrile [Gilbert 2007]; 0.0083 mM for 5-([1-methyl-5-[(4-methylphenyl)sulfanyl]-3-phenyl-1H-pyrazol-4-yl]methyl)-2-thioxo-1,3-thiazolidin-4-one [Gilbert 2007]; 0.009 mM for 5-([5-[4-(4-chlorophenyl)piperazin-1-yl]-1-methyl-3-(2,2,2-trifluoroethyl)-1H-pyrazol-4-yl]methyl)-2-thioxo-1,3-thiazolidin-4-one [Gilbert 2007]; 0.0091 mM for 5-([1-phenyl-5-[2-(tetrahydrothiophen-2-yl)ethoxy]-3-(trifluoromethyl)-1H-pyrazol-4-yl]methyl)-2-thioxo-1,3-thiazolidin-4-one [Gilbert 2007]; 0.0117 mM for 4-[(4-oxo-2-thioxo-1,3-thiazolidin-5-yl)methyl]-5-(2-pyrimidin-1(6H)-ylpiperazin-1-yl)-3-(trifluoromethyl)-1H-pyrazole-1-carbonitrile [Gilbert 2007]; 0.0141 mM for 5-([5-[(furan-2-ylmethyl)sulfanyl]-1-methyl-3-phenyl-1H-pyrazol-4-yl]methyl)-2-thioxo-1,3-thiazolidin-4-one [Gilbert 2007]; 0.0169 mM for 5-[[5-(benzylsulfanyl)-1-phenyl-3-(trifluoromethyl)-1H-pyrazol-4-yl]methyl]-2-thioxo-1,3-thiazolidin-4-one [Gilbert 2007]; 0.0232 mM for 5-([5-[(2-chlorobenzyl)sulfanyl]-1-methyl-3-(2,2,2-trifluoroethyl)-1H-pyrazol-4-yl]methyl)-2-thioxo-1,3-thiazolidin-4-one [Gilbert 2007]; 0.0000038 mM for TIMP-3 (in 100 mM Tris-HCl, 100 mM NaCl, 0.01 mM CaCl2, 0.05% Brij, pH 7.5) [Shieh 2008]; 0.00029 mM for N-hydroxy-4-([4-[4-(trifluoromethyl)phenoxy]phenyl]sulfonyl)tetrahydro-2H-pyran-4-carboxamide (in 100 mM Tris-HCl, 100 mM NaCl, 0.01 mM CaCl2, 0.05% Brij, pH 7.5) [Shieh 2008]
IC50 in Homo sapiens: 0.00035 mM for N-[(5-chloro-8-hydroxyquinolin-7-yl)(2-chlorophenyl)methyl]-2-phenoxyacetamide (sub-micromol ADAMTS-5 potency and good selectivity over the related metalloproteases ADAMTS-4 (aggrecanase-1), MMP-13, and MMP-12) [Gilbert 2008]; 0.00046 mM for N-[(5-chloro-8-hydroxyquinolin-7-yl)(4-nitrophenyl)methyl]-2-phenoxyacetamide [Gilbert 2008]; 0.00049 mM for N-[(5-chloro-8-hydroxyquinolin-7-yl)(3-nitrophenyl)methyl]-2-phenoxyacetamide (sub-micromol ADAMTS-5 potency and good selectivity over the related metalloproteases ADAMTS-4 (aggrecanase-1), MMP-13, and MMP-12) [Gilbert 2008]; 0.00056 mM for N-[(5-chloro-8-hydroxyquinolin-7-yl)(3-nitrophenyl)methyl]-N2-methyl-N2-phenylglycinamide (sub-micromol ADAMTS-5 potency and good selectivity over the related metalloproteases ADAMTS-4 (aggrecanase-1), MMP-13, and MMP-12. Good balance of potent ADAMTS-5 inhibition, moderate CYP3A4 inhibition and good rat liver microsome stability) [Gilbert 2008]; 0.00062 mM for N-[(5-bromo-8-hydroxyquinolin-7-yl)(3-nitrophenyl)methyl]-2-phenoxyacetamide [Gilbert 2008]; 0.00062 mM for N-[(5-chloro-8-hydroxyquinolin-7-yl)(3-fluorophenyl)methyl]-2-phenoxyacetamide [Gilbert 2008]; 0.0007 mM for 2-(benzyloxy)-N-[(5-chloro-8-hydroxyquinolin-7-yl)(4-methylphenyl)methyl]acetamide [Gilbert 2008]; 0.00076 mM for N-[(5-chloro-8-hydroxyquinolin-7-yl)(4-methylphenyl)methyl]-2-phenoxyacetamide [Gilbert 2008]; 0.00077 mM for N-[(5-chloro-8-hydroxyquinolin-7-yl)(4-methoxyphenyl)methyl]-2-(4-methylphenoxy)acetamide [Gilbert 2008]; 0.00078 mM for N-[(5-chloro-8-hydroxyquinolin-7-yl)(4-methylphenyl)methyl]-N2-methyl-N2-phenylglycinamide [Gilbert 2008]; 0.00078 mM for N-[(5-chloro-8-hydroxyquinolin-7-yl)(phenyl)methyl]-2-phenoxyacetamide [Gilbert 2008]; 0.00082 mM for N2-benzyl-N-[(5-chloro-8-hydroxyquinolin-7-yl)(3-nitrophenyl)methyl]-N2-methylglycinamide [Gilbert 2008]; 0.00083 mM for 2-(benzyloxy)-N-[(5-chloro-8-hydroxyquinolin-7-yl)(3-fluorophenyl)methyl]acetamide [Gilbert 2008]; 0.00083 mM for N-[(5-bromo-8-hydroxyquinolin-7-yl)(2-chlorophenyl)methyl]-2-phenoxyacetamide [Gilbert 2008]; 0.00083 mM for N-[(5-chloro-8-hydroxyquinolin-7-yl)(4-chlorophenyl)methyl]-2-phenoxyacetamide [Gilbert 2008]; 0.00083 mM for N-[(5-chloro-8-hydroxyquinolin-7-yl)[2-(trifluoromethyl)phenyl]methyl]-2-phenoxyacetamide [Gilbert 2008]; 0.00094 mM for N-[(2-chlorophenyl)(8-hydroxy-5-nitroquinolin-7-yl)methyl]-2-phenoxyacetamide [Gilbert 2008]; 0.00094 mM for N-[(5-chloro-8-hydroxyquinolin-7-yl)(4-methoxyphenyl)methyl]-2-(4-methoxyphenoxy)acetamide (sub-micromol ADAMTS-5 potency and good selectivity over the related metalloproteases ADAMTS-4 (aggrecanase-1), MMP-13, and MMP-12) [Gilbert 2008]
IC50 in Homo sapiens: 0.00099 mM for N-[(5-chloro-8-hydroxyquinolin-7-yl)(2-chlorophenyl)methyl]-N2-methyl-N2-phenylglycinamide [Gilbert 2008]; 0.00101 mM for N-[(5-chloro-8-hydroxyquinolin-7-yl)(4-methylphenyl)methyl]-N2-(4-cyanophenyl)glycinamide [Gilbert 2008]; 0.00102 mM for N-[(5-chloro-8-hydroxyquinolin-7-yl)(phenyl)methyl]-2-(4-chlorophenoxy)acetamide [Gilbert 2008]; 0.00107 mM for N2-(4-acetylphenyl)-N-[(5-chloro-8-hydroxyquinolin-7-yl)(3-nitrophenyl)methyl]glycinamide [Gilbert 2008]; 0.00113 mM for N2-(4-acetylphenyl)-N-[(5-chloro-8-hydroxyquinolin-7-yl)(4-methylphenyl)methyl]glycinamide [Gilbert 2008]; 0.00119 mM for N-[(5-chloro-8-hydroxyquinolin-7-yl)(3-nitrophenyl)methyl]-N2-(4-chloro-3-methylphenyl)glycinamide [Gilbert 2008]; 0.00121 mM for N-[(5-chloro-8-hydroxyquinolin-7-yl)(2-nitrophenyl)methyl]-2-phenoxyacetamide [Gilbert 2008]; 0.00122 mM for N-[(5-chloro-8-hydroxyquinolin-7-yl)(2-fluorophenyl)methyl]-2-phenoxyacetamide [Gilbert 2008]; 0.00125 mM for N-[(5-chloro-8-hydroxyquinolin-7-yl)(3-fluorophenyl)methyl]-N2-methyl-N2-phenylglycinamide [Gilbert 2008]; 0.00128 mM for N2-benzyl-N-[(5-chloro-8-hydroxyquinolin-7-yl)(4-methylphenyl)methyl]-N2-methylglycinamide [Gilbert 2008]; 0.00131 mM for N2-benzyl-N-[(5-chloro-8-hydroxyquinolin-7-yl)(2-chlorophenyl)methyl]-N2-methylglycinamide [Gilbert 2008]; 0.00132 mM for N-[(8-hydroxy-5-methylquinolin-7-yl)(3-nitrophenyl)methyl]-2-phenoxyacetamide [Gilbert 2008]; 0.00133 mM for 2-[4-(acetylamino)phenoxy]-N-[(5-chloro-8-hydroxyquinolin-7-yl)(3-fluorophenyl)methyl]acetamide [Gilbert 2008]; 0.00135 mM for N-[(5-chloro-8-hydroxyquinolin-7-yl)(4-methoxyphenyl)methyl]-2-phenoxyacetamide [Gilbert 2008]; 0.00135 mM for N-[(8-hydroxy-5-nitroquinolin-7-yl)(phenyl)methyl]-2-phenoxyacetamide [Gilbert 2008]; 0.00143 mM for N-[(5-chloro-8-hydroxyquinolin-7-yl)(3-fluorophenyl)methyl]-N2-(4-chloro-3-methylphenyl)glycinamide [Gilbert 2008]; 0.00144 mM for N2-benzyl-N-[(5-chloro-8-hydroxyquinolin-7-yl)(3-fluorophenyl)methyl]-N2-methylglycinamide [Gilbert 2008]; 0.00148 mM for N-[(5-chloro-8-hydroxyquinolin-7-yl)(2-chlorophenyl)methyl]-N2-(4-chloro-3-methylphenyl)glycinamide [Gilbert 2008]; 0.00158 mM for N-[(5-chloro-8-hydroxyquinolin-7-yl)(4-methylphenyl)methyl]-N2-(4-chloro-3-methylphenyl)glycinamide [Gilbert 2008]; 0.00166 mM for N-[(5-chloro-8-hydroxyquinolin-7-yl)(3-nitrophenyl)methyl]-2-(pyridin-3-yloxy)acetamide [Gilbert 2008]; 0.00167 mM for N-[(5-chloro-8-hydroxyquinolin-7-yl)(4-methoxyphenyl)methyl]-2-[3-(dimethylamino)phenoxy]acetamide [Gilbert 2008]
IC50 in Homo sapiens: 0.00172 mM for N-[(5-chloro-8-hydroxyquinolin-7-yl)(2-chlorophenyl)methyl]-2-[3-(dimethylamino)phenoxy]acetamide [Gilbert 2008]; 0.00172 mM for N2-benzyl-N-[(5-chloro-8-hydroxyquinolin-7-yl)(3-fluorophenyl)methyl]glycinamide [Gilbert 2008]; 0.00183 mM for N2-benzyl-N-[(5-chloro-8-hydroxyquinolin-7-yl)(4-methylphenyl)methyl]glycinamide [Gilbert 2008]; 0.00185 mM for N-[(5-chloro-8-hydroxyquinolin-7-yl)(2-methylphenyl)methyl]-2-phenoxyacetamide [Gilbert 2008]; 0.00189 mM for N2-benzyl-N-[(5-chloro-8-hydroxyquinolin-7-yl)(2-chlorophenyl)methyl]glycinamide [Gilbert 2008]; 0.0019 mM for N-[(5-chloro-8-hydroxyquinolin-7-yl)(phenyl)methyl]-2-(4-methylphenoxy)acetamide [Gilbert 2008]; 0.00193 mM for N-[(5-chloro-8-hydroxyquinolin-7-yl)(4-methylphenyl)methyl]-N2-[3-(dimethylamino)phenyl]glycinamide [Gilbert 2008]; 0.00228 mM for N-[(8-hydroxyquinolin-7-yl)(phenyl)methyl]-2-phenoxyacetamide [Gilbert 2008]; 0.00232 mM for N-[(5-chloro-8-hydroxyquinolin-7-yl)(2-cyanophenyl)methyl]-2-phenoxyacetamide [Gilbert 2008]; 0.00233 mM for 2-(4-acetylphenoxy)-N-[(5-chloro-8-hydroxyquinolin-7-yl)(3-nitrophenyl)methyl]acetamide [Gilbert 2008]; 0.00234 mM for 2-[4-(acetylamino)phenoxy]-N-[(5-chloro-8-hydroxyquinolin-7-yl)(2-chlorophenyl)methyl]acetamide [Gilbert 2008]; 0.00242 mM for N-[(2-chlorophenyl)(8-hydroxy-5-methylquinolin-7-yl)methyl]-2-phenoxyacetamide [Gilbert 2008]; 0.00277 mM for N2-[4-(acetylamino)phenyl]-N-[(5-chloro-8-hydroxyquinolin-7-yl)(3-nitrophenyl)methyl]glycinamide [Gilbert 2008]; 0.00298 mM for N-[(5-chloro-8-hydroxyquinolin-7-yl)(4-methoxyphenyl)methyl]-2-(pyridin-3-yloxy)acetamide [Gilbert 2008]; 0.00337 mM for N-[(5-chloro-8-hydroxyquinolin-7-yl)(3-fluorophenyl)methyl]-2-[3-(dimethylamino)phenoxy]acetamide [Gilbert 2008]; 0.00339 mM for 2-[4-(acetylamino)phenoxy]-N-[(5-chloro-8-hydroxyquinolin-7-yl)(4-methoxyphenyl)methyl]acetamide [Gilbert 2008]; 0.00484 mM for N-[(5-fluoro-8-hydroxyquinolin-7-yl)(phenyl)methyl]-2-phenoxyacetamide [Gilbert 2008]; inhibitors which show strong potency of IC50 with excellent selectivity over MMP-1 and TACE [Shiozaki 2009a]; 0.00007 mM for (1R,2S)-1-([(4'-chlorobiphenyl-4-yl)sulfonyl][2-[4-(methoxycarbonyl)-1H-imidazol-1-yl]ethyl]amino)-2-phenylcyclopropanecarboxylic acid [Shiozaki 2009a]; 0.000071 mM for (1R,2S)-1-[[(4'-chlorobiphenyl-4-yl)sulfonyl][2-(7H-purin-7-yl)ethyl]amino]-2-phenylcyclopropanecarboxylic acid [Shiozaki 2009a]; 0.0001 mM for (1R,2S)-1-[[(4'-chlorobiphenyl-4-yl)sulfonyl][2-(2,5-dioxopyrrolidin-1-yl)ethyl]amino]-2-phenylcyclopropanecarboxylic acid [Shiozaki 2009a]

Enzyme: EC 3.4.24.B12: ADAMTS5 endopeptidase.

References:
[Kashiwagi 2001] Kashiwagi, M.; Tortorella, M.; Nagase, H.; Brew, K. TIMP-3 is a potent inhibitor of aggrecanase 1 (ADAM-TS4) and aggrecanase 2 (ADAM-TS5) (2001), J. Biol. Chem., 276, 12501-12504.
[Bursavich 2007] Bursavich, M.G.; Gilbert, A.M.; Lombardi, S.; Georgiadis, K.E.; Reifenberg, E.; Flannery, C.R.; Morris, E.A. Synthesis and evaluation of aryl thioxothiazolidinone inhibitors of ADAMTS-5 (Aggrecanase-2) (2007), Bioorg. Med. Chem. Lett., 17, 1185-1188.
[Gilbert 2007] Gilbert, A.M.; Bursavich, M.G.; Lombardi, S.; Georgiadis, K.E.; Reifenberg, E.; Flannery, C.R.; Morris, E.A. 5-((1H-pyrazol-4-yl)methylene)-2-thioxothiazolidin-4-one inhibitors of ADAMTS-5 (2007), Bioorg. Med. Chem. Lett., 17, 1189-1192.
[Shieh 2008] Shieh, H.S.; Mathis, K.J.; Williams, J.M.; Hills, R.L.; Wiese, J.F.; Benson, T.E.; Kiefer, J.R.; Marino, M.H.; Carroll, J.N.; Leone, J.W.; Malfait, A.M.; Arner, E.C.; Tortorella, M.D.; Tomasselli, A. High resolution crystal structure of the catalytic domain of ADAMTS-5 (aggrecanase-2) (2008), J. Biol. Chem., 283, 1501-1507.
[Gilbert 2008] Gilbert, A.M.; Bursavich, M.G.; Lombardi, S.; Georgiadis, K.E.; Reifenberg, E.; Flannery, C.R.; Morris, E.A. N-((8-hydroxy-5-substituted-quinolin-7-yl)(phenyl)methyl)-2-phenyloxy/amino-acetamide inhibitors of ADAMTS-5 (Aggrecanase-2) (2008), Bioorg. Med. Chem. Lett., 18, 6454-6457.
[Shiozaki 2009a] Shiozaki, M.; Maeda, K.; Miura, T.; Ogoshi, Y.; Haas, J.; Fryer, A.M.; Laird, E.R.; Littmann, N.M.; Andrews, S.W.; Josey, J.A.; Mimura, T.; Shinozaki, Y.; Yoshiuchi, H.; Inaba, T. Novel N-substituted 2-phenyl-1-sulfonylamino-cyclopropane carboxylates as selective ADAMTS-5 (aggrecanase-2) inhibitors (2009), Bioorg. Med. Chem. Lett., 19, 1575-1580.
[Miwa 2009] Miwa, H.E.; Gerken, T.A.; Huynh, T.D.; Duesler, L.R.; Cotter, M.; Hering, T.M. Conserved sequence in the aggrecan interglobular domain modulates cleavage by ADAMTS-4 and ADAMTS-5 (2009), Biochim. Biophys. Acta, 1790, 161-172.
[Troeberg 2008] Troeberg, L.; Fushimi, K.; Khokha, R.; Emonard, H.; Ghosh, P.; Nagase, H. Calcium pentosan polysulfate is a multifaceted exosite inhibitor of aggrecanases (2008), FASEB J., 22, 3515-3524.
[Demircan 2009] Demircan, K.; Gunduz, E.; Gunduz, M.; Beder, L.B.; Hirohata, S.; Nagatsuka, H.; Cengiz, B.; Cilek, M.Z.; Yamanaka, N.; Shimizu, K.; Ninomiya, Y. Increased mRNA expression of ADAMTS metalloproteinases in metastatic foci of head and neck cancer (2009), Head Neck, 10, 793-801.
[Lim 2010] Lim, N.H.; Kashiwagi, M.; Visse, R.; Jones, J.; Enghild, J.J.; Brew, K.; Nagase, H. Reactive-site mutants of N-TIMP-3 that selectively inhibit ADAMTS-4 and ADAMTS-5: biological and structural implications (2010), Biochem. J., 431, 113-122.
[Shiozaki 2009b] Shiozaki, M.; Imai, H.; Maeda, K.; Miura, T.; Yasue, K.; Suma, A.; Yokota, M.; Ogoshi, Y.; Haas, J.; Fryer, A.M.; Laird, E.R.; Littmann, N.M.; Andrews, S.W.; Josey, J.A.; Mimura, T.; Shinozaki, Y.; Yoshiuchi, H.; Inaba, T. Synthesis and SAR of 2-phenyl-1-sulfonylaminocyclopropane carboxylates as ADAMTS-5 (aggrecanase-2) inhibitors (2009), Bioorg. Med. Chem. Lett., 19, 6213-6217.
[Cappelli 2010] Cappelli, A.; Nannicini, C.; Valenti, S.; Giuliani, G.; Anzini, M.; Mennuni, L.; Giordani, A.; Caselli, G.; Stasi, L.P.; Makovec, F.; Giorgi, G.; Vomero, S. Design, synthesis, and preliminary biological evaluation of pyrrolo[3,4-c]quinolin-1-one and oxoisoindoline derivatives as aggrecanase inhibitors (2010), ChemMedChem, 5, 739-748.
[Tortorella 2009] Tortorella, M.D.; Tomasselli, A.G.; Mathis, K.J.; Schnute, M.E.; Woodard, S.S.; Munie, G.; Williams, J.M.; Caspers, N.; Wittwer, A.J.; Malfait, A.M.; Shieh, H.S. Structural and inhibition analysis reveals the mechanism of selectivity of a series of aggrecanase inhibitors (2009), J. Biol. Chem., 284, 24185-24191.
[Steinmeyer 2010] Steinmeyer, J.; Kordelle, J.; Stuerz, H. In vitro inhibition of aggrecanase activity by tetracyclines and proteoglycan loss from osteoarthritic human articular cartilage (2010), J. Orthop. Res., 28, 828-833.
[Troeberg 2009] Troeberg, L.; Fushimi, K.; Scilabra, S.D.; Nakamura, H.; Dive, V.; Thogersen, I.B.; Enghild, J.J.; Nagase, H. The C-terminal domains of ADAMTS-4 and ADAMTS-5 promote association with N-TIMP-3 (2009), Matrix Biol., 28, 463-469.
[Shieh 2011] Shieh, H.S.; Tomasselli, A.G.; Mathis, K.J.; Schnute, M.E.; Woodard, S.S.; Caspers, N.; Williams, J.M.; Kiefer, J.R.; Munie, G.; Wittwer, A.; Malfait, A.M.; Tortorella, M.D. Structure analysis reveals the flexibility of the ADAMTS-5 active site (2011), Protein Sci., 20, 735-744.
[Atobe 2013] Atobe, M.; Maekawara, N.; Ishiguro, N.; Sogame, S.; Suenaga, Y.; Kawanishi, M.; Suzuki, H.; Jinno, N.; Tanaka, E.; Miyoshi, S. A series of thiazole derivatives bearing thiazolidin-4-one as non-competitive ADAMTS-5 (aggrecanase-2) inhibitors (2013), Bioorg. Med. Chem. Lett., 23, 2106-2110.
[Sogame 2014] Sogame, S.; Suenaga, Y.; Atobe, M.; Kawanishi, M.; Tanaka, E.; Miyoshi, S. Discovery of a benzimidazole series of ADAMTS-5 (aggrecanase-2) inhibitors by scaffold hopping (2014), Eur. J. Med. Chem., 71, 250-258.
[Durham 2014] Durham, T.; Klimkowski, V.; Rito, C.; Marimuthu, J.; Toth, J.; Liu, C.; Durbin, J.; Stout, S.; Adams, L.; Swearingen, C.; Lin, C.; Chambers, M.; Thirunavukkarasu, K.; Wiley, M. Identification of potent and selective hydantoin inhibitors of aggrecanase-1 and aggrecanase-2 that are efficacious in both chemical and surgical models of osteoarthritis (2014), J. Med. Chem., 57, 10476-10485.
[Filomia 2012] Filomia, F.; Saxena, P.; Durante, C.; De Rienzo, F.; Cocchi, M.; Menziani, M. Computational insights into ADAMTS4, ADAMTS5 and MMP13 inhibitor selectivity (2012), Mol. Inform., 31, 421-430.